# L-amino acid N-acyltransferase
KEGG ortholog K24217
Symbol: mnaT
EC: 2.3.1.-

Functional classification:
  KEGG Orthology (KO) > Not Included in Pathway or Brite > Unclassified: metabolism > Enzymes with EC numbers

Genes in model organisms:
  Escherichia coli K-12 MG1655: mnaT
  Pseudomonas aeruginosa PAO1: PA4866

Cross-references:
  COG: COG1247

References:
  Sevin DC et al. Nontargeted in vitro metabolomics for high-throughput identification of novel enzymes in Escherichia coli. Nat Methods 14:187-194 (2017) PMID:27941785
